# NPNT
Organism: Homo sapiens
Protein name: Nephronectin

Receptors in cell-cell communication lists:
ITGA8 (Integrin alpha-8): listed by CellTalkDB, Cellinker (via LIANA), ConnectomeDB2025, EMBRACE (via LIANA), LRdb, NicheNet v1, NicheNet v2, OmniPath ligrecextra, Ramilowski 2015, Raredon 2019, connectomeDB2020, iTALK; secreted ligand; inferred from the human pair; literature supported; stimulation; Matrix (assorted); PMID 11470831
ITGB1 (Integrin beta-1): listed by CellTalkDB, Cellinker (via LIANA), ConnectomeDB2025, EMBRACE (via LIANA), LRdb, NicheNet v1, NicheNet v2, OmniPath ligrecextra, Ramilowski 2015, Raredon 2019, connectomeDB2020, iTALK; secreted ligand; inferred from the human pair; literature supported; stimulation; Matrix (assorted); PMID 11470831
ITGA8+ITGB1: listed by Baccin 2019 (via LIANA)